Malonyl-CoA biosynthesis in Citrobacter koseri (strain ATCC BAA-895 / CDC 4225-83 / SGSC4696)

Class: Lipid metabolism

Sub-pathway: malonyl-CoA from acetyl-CoA
Step 1 of 1: Acetyl-coenzyme A carboxylase carboxyl transferase subunit alpha, gene accA (CKO_03181), UniProt A8ALA3, EC 2.1.3.15
  N(6)-carboxybiotinyl-L-lysyl-[protein] + acetyl-CoA = N(6)-biotinyl-L-lysyl-[protein] + malonyl-CoA [RHEA:54728]
  Location: Cytoplasm
  Function: Component of the acetyl coenzyme A carboxylase (ACC) complex. First, biotin carboxylase catalyzes the carboxylation of biotin on its carrier protein (BCCP) and then the CO(2) group is transferred by the carboxyltransferase to acetyl-CoA to form malonyl-CoA.
  Evidence for the pathway: by sequence model
Step 1 of 1: Acetyl-coenzyme A carboxylase carboxyl transferase subunit beta, gene accD (CKO_00470), UniProt A8ADR3, EC 2.1.3.15
  N(6)-carboxybiotinyl-L-lysyl-[protein] + acetyl-CoA = N(6)-biotinyl-L-lysyl-[protein] + malonyl-CoA [RHEA:54728]
  Cofactors: Zn(2+)
  Location: Cytoplasm
  Function: Component of the acetyl coenzyme A carboxylase (ACC) complex. Biotin carboxylase (BC) catalyzes the carboxylation of biotin on its carrier protein (BCCP) and then the CO(2) group is transferred by the transcarboxylase to acetyl-CoA to form malonyl-CoA.
  Evidence for the pathway: by sequence model
